Curated chemical-gene interactions, Comparative Toxicogenomics Database
Organism: Xenopus laevis

The compound results in decreased expression of protein:
- GRIA1, GRIA2 (PMID 31811891)

Effects on cell and tissue processes:
- the compound results in decreased action potential, in Superior Colliculi, Neurons (PMID 31811891)
- glucuronolactone inhibits the reaction [the compound results in decreased action potential], in Superior Colliculi, Neurons (PMID 31811891)
- the compound results in decreased dendrite arborization, in Superior Colliculi, Neurons (PMID 31811891)
- glucuronolactone inhibits the reaction [the compound results in decreased dendrite arborization], in Superior Colliculi, Neurons (PMID 31811891)
- [the compound results in decreased visual perception] which results in decreased dendrite extension, in Superior Colliculi, Neurons (PMID 31811891)
- glucuronolactone inhibits the reaction [[the compound results in decreased visual perception] which results in decreased dendrite extension], in Superior Colliculi, Neurons (PMID 31811891)
- the compound results in decreased excitatory chemical synaptic transmission, in Superior Colliculi, Neurons (PMID 31811891)
- glucuronolactone inhibits the reaction [the compound results in decreased excitatory chemical synaptic transmission], in Superior Colliculi, Neurons (PMID 31811891)
- the compound results in decreased neuron differentiation, in Tectum Mesencephali (PMID 31811891)
- the compound results in decreased visual perception, in Superior Colliculi, Neurons (PMID 31811891)
- glucuronolactone inhibits the reaction [the compound results in decreased visual perception], in Superior Colliculi, Neurons (PMID 31811891)

Compound: 4-xylene (MeSH C031286)
